Pathway figure: Estradiol action on hypothalamic astrocytes involving the progesterone production on the basis of present results and previous findings
Paper: Estradiol-induced senescence of hypothalamic astrocytes contributes to aging-related reproductive function declines in female mice. Xiaoman Dai, et al. Aging (Albany NY). 2020 Apr 15;12(7):6089-6108. PMC7185128, F6
Text mining of the figure suggests these Homo sapiens genes: CAMP

Caption: A model of estradiol action on hypothalamic astrocytes involving the progesterone production on the basis of present results and previous findings. Circulating estradiol acts on astrocytes that regulate progesterone (PROG) synthesis to activate the cAMP-PKA pathway. PKA can phosphorylate cytochrome P450scc and 3β-HSD, which regulate PROG production. The activated PKA pathway can also increase the expression of CYPs genes, which participate in the process of estradiol metabolism. Metabolic products of estradiol, 2-OHE2 and 4-OHE2, exert strong oxidative stress on astrocytes. ER, i.e. estrogen receptor; CHOL, i.e.cholesterol.
